Caption: CER can be generated intracellularly via the de novo and recycling pathways. In the de novo pathway, palmitoyl-CoA and serine are converted to CER, a step catalyzed by serine palmitoyl transferase. In the recycling pathway, CER is formed via degradation of sphingomyelins; these steps are mediated by a variety of sphingomyelinases. CER is converted sphingosine by ceramidase. Sphingosine is converted to sphingosine-1-phosphate by sphingosine kinase. It is noteworthy that both CER and sphingosine have been shown to promote cell cycle arrest and cell senescence and induce cell apoptosis. Interestingly, however, sphingosine-1-phosphate exerts positive modulatory effects on cell function including cell proliferation, motility and survival. Therefore, intermediates of these pathway play both positive and negative modulatory roles in cell function.
Paper: RACking up ceramide-induced islet β-cell dysfunction. Anjaneyulu Kowluru, et al. Biochem Pharmacol. 2018 Aug;154:161-169. PMC6051906, F1
Pathway figure: Regulatory roles of CER signaling steps in cell survival and apoptosis
